MNXR206921: reaction in the MetaNetX namespace

Reaction: Sulfinpyrazone Sulfone [side 1] = Sulfinpyrazone Sulfone [side 2]
Mass and charge balanced. Transport between compartments.

The same reaction in each source database:
- VMH SPZ_SFNte: Sulfinpyrazone Sulfone [cytosol] => Sulfinpyrazone Sulfone [extracellular]
- VMH SPZ_SFNtepp: Sulfinpyrazone Sulfone [cytosol] => Sulfinpyrazone Sulfone [periplasm]
- VMH SPZ_SFNtex: Sulfinpyrazone Sulfone [extracellular] => Sulfinpyrazone Sulfone [periplasm]
